Pathway figure: Curcumin and resveratrol inhibit the (PI3K/AKT/mTOR) signaling pathway, increase autophagy, and finally inhibit hepatocellular carcinoma cell proliferation
Paper: Advancements in Utilizing Natural Compounds for Modulating Autophagy in Liver Cancer: Molecular Mechanisms and Therapeutic Targets. Md Ataur Rahman, et al. Cells. 2024 Jul;13(14). PMC11274515, F2
Text mining of the figure suggests these Homo sapiens genes: NFKB1, PTGS2, PIK3CA, PIK3CB, PIK3CD, PIK3CG, PIK3R3, PIK3R4, PIK3R5, PIK3R6, PIK3R1, PIK3R2, AKT1, AKT2, AKT3, MTOR, MAPK1, MAPK3, MAPK11, MAPK12, MAPK13, MAPK14, MAPK8, MAPK9, MAPK10, HYCC1, PRKAA1, PRKAA2, PRKAB1, PRKAB2, PRKAG1, PRKAG2, PRKAG3

Caption: Curcumin and resveratrol inhibit the (PI3K/AKT/mTOR) signaling pathway, increase autophagy, and finally inhibit hepatocellular carcinoma cell proliferation. Similarly, curcumin and resveratrol activate MAPK and AMPK pathways and inhibit HCC. Figure made with BioRender.com
